EC 3.4.23.4: chymosin

Reaction catalysed:
- Broad specificity similar to that of pepsin A. Clots milk by cleavage of a single 104-Ser-Phe-|-Met-Ala-107 bond in kappa-chain of casein
Other names: rennin
Comments:
- Neonatal gastric enzyme with high milk clotting and weak general proteolytic activity, formed from prochymosin.
- Found among mammals with postnatal uptake of immunoglobins.
- Belongs to peptidase family A1.
- Formerly EC 3.4.4.3.
Class: Hydrolases (EC 3.-.-.-) > Acting on peptide bonds (peptidases) (EC 3.4.-.-) > Aspartic endopeptidases (EC 3.4.23.-)

Swiss-Prot proteins (5 in 5 organisms):
- Bos taurus (Bovine): CYM (P00794)
- Callithrix jacchus (White-tufted-ear marmoset) (Simia Jacchus): CYM (Q9N2D2)
- Camelus dromedarius (Dromedary) (Arabian camel): CYM (Q9GK11)
- Felis catus (Cat) (Felis silvestris catus): CYM (P09873)
- Ovis aries (Sheep): CYM (P18276)
